Organism: Homo sapiens
Category: Metabolite Pathway / Drug Action

Compounds and other labels in the diagram
Donepezil

Pathway: Donepezil Drug Metabolism Action Pathway (SMP0143280)